Regulon: yeiL regulon
Organism: Escherichia coli K-12 MG1655
Source: CoryneRegNet 7
Regulator gene: b2163, DNA-binding transcriptional activator YeiL

Activated targets (1):
- yeiL (b2163), DNA-binding transcriptional activator YeiL: experimental (RegulonDB)
